16S rRNA (cytidine(1402)-2'-O)-methyltransferase
Rhea reaction RHEA:42924

Enzyme classification: EC 2.1.1.198, 16S rRNA (cytidine(1402)-2'-O)-methyltransferase
Equation: cytidine(1402) in 16S rRNA + S-adenosyl-L-methionine = 2'-O-methylcytidine(1402) in 16S rRNA + S-adenosyl-L-homocysteine + H(+)
Left side:
- cytidine(1402) in 16S rRNA: GENERIC:10286; reactive part CMP residue (CHEBI:82748, position 1402)
- S-adenosyl-L-methionine [S-adenosyl-L-methionine zwitterion]: CHEBI:59789; formula C15H23N6O5S, charge 1; SMILES C[S+](CC[C@H]([NH3+])C(=O)[O-])C[C@H]1O[C@@H](n2cnc3c(N)ncnc32)[C@H](O)[C@@H]1O
Right side:
- 2'-O-methylcytidine(1402) in 16S rRNA: GENERIC:10285; reactive part 2'-O-methylcytidine 5'-phosphate residue (CHEBI:74495, position 1402)
- S-adenosyl-L-homocysteine [S-adenosyl-L-homocysteine zwitterion]: CHEBI:57856; formula C14H20N6O5S, charge 0; SMILES Nc1ncnc2c1ncn2[C@@H]1O[C@H](CSCC[C@H]([NH3+])C(=O)[O-])[C@@H](O)[C@H]1O
- H(+) [hydron]: CHEBI:15378; formula H, charge 1; SMILES [H+]
Reaction SMILES (left to right): *O[C@H]1[C@@H](O)[C@H](N2C=CC(N)=NC2=O)O[C@@H]1COP(*)(=O)[O-].C[S+](CC[C@H]([NH3+])C(=O)[O-])C[C@H]1O[C@@H](N2C=NC3=C2N=CN=C3N)[C@H](O)[C@@H]1O>>*O[C@H]1[C@@H](OC)[C@H](N2C=CC(N)=NC2=O)O[C@@H]1COP(*)(=O)[O-].NC1=NC=NC2=C1N=CN2[C@@H]1O[C@H](CSCC[C@H]([NH3+])C(=O)[O-])[C@@H](O)[C@H]1O.[H+]
Status: approved, chemically balanced.
Gene Ontology function: GO:0062105 RNA 2'-O-methyltransferase activity
Cross-references: EcoCyc RXN-11637; MetaCyc RXN-11637
Specific form of: a ribonucleotide in rRNA + S-adenosyl-L-methionine = a 2'-O-methylribonucleotide in rRNA + S-adenosyl-L-homocysteine + H(+) (RHEA:48628)

Enzymes curated in Swiss-Prot (42 proteins, 42 organisms):
- Escherichia coli (strain K12): rsmI, Ribosomal RNA small subunit methyltransferase I (P67087; experimental; PMID:19965768)
- Bacillus subtilis (strain 168): rsmI, Ribosomal RNA small subunit methyltransferase I (P37544; by sequence model)
- Borrelia garinii subsp. bavariensis (strain ATCC BAA-2496 / DSM 23469 / PBi) (Borreliella bavariensis): rsmI, Ribosomal RNA small subunit methyltransferase I (Q661J3; by sequence model)
- Buchnera aphidicola subsp. Acyrthosiphon pisum (strain APS) (Acyrthosiphon pisum symbiotic bacterium): rsmI, Ribosomal RNA small subunit methyltransferase I (P57192; by sequence model)
- Buchnera aphidicola subsp. Baizongia pistaciae (strain Bp): rsmI, Ribosomal RNA small subunit methyltransferase I (Q89AY5; by sequence model)
- Buchnera aphidicola subsp. Schizaphis graminum (strain Sg): rsmI, Ribosomal RNA small subunit methyltransferase I (Q8KA29; by sequence model)
- Campylobacter fetus subsp. fetus (strain 82-40): rsmI, Ribosomal RNA small subunit methyltransferase I (A0RMQ7; by sequence model)
- Coprothermobacter proteolyticus (strain ATCC 35245 / DSM 5265 / OCM 4 / BT): rsmI, Ribosomal RNA small subunit methyltransferase I (B5Y7N9; by sequence model)
- Erythrobacter litoralis (strain HTCC2594): rsmI, Ribosomal RNA small subunit methyltransferase I (Q2NAK3; by sequence model)
- Escherichia coli O157:H7: rsmI, Ribosomal RNA small subunit methyltransferase I (P67088; by sequence model)
- Haemophilus influenzae (strain ATCC 51907 / DSM 11121 / KW20 / Rd): rsmI, Ribosomal RNA small subunit methyltransferase I (P45298; by sequence model)
- Halalkalibacterium halodurans (strain ATCC BAA-125 / DSM 18197 / FERM 7344 / JCM 9153 / C-125) (Bacillus halodurans): rsmI, Ribosomal RNA small subunit methyltransferase I (Q9KGL2; by sequence model)
- Helicobacter pylori (strain ATCC 700392 / 26695) (Campylobacter pylori): rsmI, Ribosomal RNA small subunit methyltransferase I (P56204; by sequence model)
- Helicobacter pylori (strain J99 / ATCC 700824) (Campylobacter pylori J99): rsmI, Ribosomal RNA small subunit methyltransferase I (Q9ZLS8; by sequence model)
- Hydrogenobaculum sp. (strain Y04AAS1): rsmI, Ribosomal RNA small subunit methyltransferase I (B4U6H0; by sequence model)
- Leptospira biflexa serovar Patoc (strain Patoc 1 / ATCC 23582 / Paris): rsmI, Ribosomal RNA small subunit methyltransferase I (B0SPB4; by sequence model)
- Leptospira borgpetersenii serovar Hardjo-bovis (strain L550): rsmI, Ribosomal RNA small subunit methyltransferase I (Q053G0; by sequence model)
- Mesomycoplasma conjunctivae (strain ATCC 25834 / NCTC 10147 / HRC/581) (Mycoplasma conjunctivae): rsmI, Ribosomal RNA small subunit methyltransferase I (C5J6H5; by sequence model)
- Mesorhizobium japonicum (strain LMG 29417 / CECT 9101 / MAFF 303099) (Mesorhizobium loti (strain MAFF 303099)): rsmI, Ribosomal RNA small subunit methyltransferase I (Q98DM9; by sequence model)
- Micromonospora olivasterospora: rsmI, Ribosomal RNA small subunit methyltransferase I (Q08329; by sequence model)
- Mycobacterium bovis (strain ATCC BAA-935 / AF2122/97): rsmI, Ribosomal RNA small subunit methyltransferase I (P0A641; by sequence model)
- Mycobacterium tuberculosis (strain ATCC 25618 / H37Rv): rsmI, Ribosomal RNA small subunit methyltransferase I (P9WGW7; by sequence model)
- Mycobacterium tuberculosis (strain CDC 1551 / Oshkosh): rsmI, Ribosomal RNA small subunit methyltransferase I (P9WGW6; by sequence model)
- Mycoplasmoides genitalium (strain ATCC 33530 / DSM 19775 / NCTC 10195 / G37) (Mycoplasma genitalium): rsmI, Ribosomal RNA small subunit methyltransferase I (P47302; by sequence model)
- Mycoplasmoides pneumoniae (strain ATCC 29342 / M129 / Subtype 1) (Mycoplasma pneumoniae): rsmI, Ribosomal RNA small subunit methyltransferase I (P75046; by sequence model)
- Mycoplasmopsis pulmonis (strain UAB CTIP) (Mycoplasma pulmonis): rsmI, Ribosomal RNA small subunit methyltransferase I (Q98RF5; by sequence model)
- Neisseria meningitidis serogroup A / serotype 4A (strain DSM 15465 / Z2491): rsmI, Ribosomal RNA small subunit methyltransferase I (Q9JWJ7; by sequence model)
- Neisseria meningitidis serogroup B (strain ATCC BAA-335 / MC58): rsmI, Ribosomal RNA small subunit methyltransferase I (Q9JXE3; by sequence model)
- Pasteurella multocida (strain Pm70): rsmI, Ribosomal RNA small subunit methyltransferase I (Q9CN04; by sequence model)
- Pseudomonas aeruginosa (strain ATCC 15692 / DSM 22644 / CIP 104116 / JCM 14847 / LMG 12228 / 1C / PRS 101 / PAO1): rsmI, Ribosomal RNA small subunit methyltransferase I (Q9HVZ3; by sequence model)
- Rickettsia prowazekii (strain Madrid E): rsmI, Ribosomal RNA small subunit methyltransferase I (Q9ZCJ3; by sequence model)
- Streptococcus pyogenes serotype M1: rsmI, Ribosomal RNA small subunit methyltransferase I (Q9A186; by sequence model)
- Streptococcus pyogenes serotype M18 (strain MGAS8232): rsmI, Ribosomal RNA small subunit methyltransferase I (Q8P2A6; by sequence model)
- Streptococcus pyogenes serotype M3 (strain ATCC BAA-595 / MGAS315): rsmI, Ribosomal RNA small subunit methyltransferase I (P0DF46; by sequence model)
- Streptococcus pyogenes serotype M3 (strain SSI-1): rsmI, Ribosomal RNA small subunit methyltransferase I (P0DF47; by sequence model)
- Streptococcus pyogenes serotype M6 (strain ATCC BAA-946 / MGAS10394): rsmI, Ribosomal RNA small subunit methyltransferase I (Q5XDL7; by sequence model)
- Synechocystis sp. (strain ATCC 27184 / PCC 6803 / Kazusa): rsmI, Ribosomal RNA small subunit methyltransferase I (P74038; by sequence model)
- Thermotoga maritima (strain ATCC 43589 / DSM 3109 / JCM 10099 / NBRC 100826 / MSB8): rsmI, Ribosomal RNA small subunit methyltransferase I (Q9WZG8; by sequence model)
- Treponema pallidum (strain DSM 117211 / Nichols): rsmI, Ribosomal RNA small subunit methyltransferase I (O83940; by sequence model)
- Vibrio cholerae serotype O1 (strain ATCC 39315 / El Tor Inaba N16961): rsmI, Ribosomal RNA small subunit methyltransferase I (Q9KUD9; by sequence model)
- Xylella fastidiosa (strain 9a5c): rsmI, Ribosomal RNA small subunit methyltransferase I (Q9PFV5; by sequence model)
- Xylella fastidiosa (strain Temecula1 / ATCC 700964): rsmI, Ribosomal RNA small subunit methyltransferase I (Q87B70; by sequence model)

Literature: PMID:19965768
